# AraQ regulon

Organism: Bifidobacterium angulatum DSM 20098
Source: RegPrecise 3
Regulator type: Transcription factor
Size: 8 genes in 5 operons
Method: comparative genomics reconstruction; positions are relative to the first gene's start codon

Regulated operons:
- galM. Site: ATGTGTTAGCGGTAACAACC at -51 (score 5.1). Genes: galM (BIFANG_01641): Aldose 1-epimerase (EC 5.1.3.3).
- tkt. Site: AAACGAGAACGCTAACAGAA at -166 (score 4.7). Genes: tkt (BIFANG_01436): Transketolase (EC 2.2.1.1).
- araE-araB-araD-araA. Sites: TTTTGAGAGCGTTCACATCA at -347 (score 5.3); AAATGTGAGCGATAACATTT at -176 (score 5.4). Genes: araE (BIFANG_00188): L-arabinose-proton symporter; araB (BIFANG_00187): Ribulokinase (EC 2.7.1.16); araD (BIFANG_00186): L-ribulose-5-phosphate 4-epimerase (EC 5.1.3.4); araA (BIFANG_00185): L-arabinose isomerase (EC 5.3.1.4).
- ldh. Site: CGATGTGAGCGCTGCCAGTG at -102 (score 4.7). Genes: ldh (BIFANG_00987): L-lactate dehydrogenase (EC 1.1.1.27).
- pyk. Site: AATTGTTAGCGCTCACATAA at -131 (score 6.1). Genes: pyk (BIFANG_01141): Pyruvate kinase (EC 2.7.1.40).

Biological process: Central carbohydrate metabolism; Arabinose utilization; Arabinose oligosaccharide utilization
Regulator family: LacI
Regulator locus tag: BIFANG_00190
Regulog: AraQ - Bifidobacteriaceae
